Relations of Homo sapiens FOXB2 in Comparative Toxicogenomics Database, through Pathway Commons

FOXB2 is affected by aflatoxin B1 [PMID 27153756]; benzo[a]pyrene [PMID 27901495]; fulvestrant [PMID 31601247]; iron dichloride [PMID 35984750].